Organism: Vibrio campbellii (strain ATCC BAA-1116)

Member: 2-succinyl-5-enolpyruvyl-6-hydroxy-3-cyclohexene-1-carboxylate synthase, gene menD (VIBHAR_01429), UniProt A7MZS0, EC 2.2.1.9
  isochorismate + 2-oxoglutarate + H(+) = 5-enolpyruvoyl-6-hydroxy-2-succinyl-cyclohex-3-ene-1-carboxylate + CO2 [RHEA:25593]
  Cofactors: Mg(2+), Mn(2+), thiamine diphosphate
  Function: Catalyzes the thiamine diphosphate-dependent decarboxylation of 2-oxoglutarate and the subsequent addition of the resulting succinic semialdehyde-thiamine pyrophosphate anion to isochorismate to yield 2-succinyl-5-enolpyruvyl-6-hydroxy-3-cyclohexene-1-carboxylate (SEPHCHC).
  Evidence for the pathway: by sequence model

Sub-pathway: menaquinol from 1,4-dihydroxy-2-naphthoate
Step 2 of 2: Ubiquinone/menaquinone biosynthesis C-methyltransferase UbiE, gene ubiE (VIBHAR_00562), UniProt A7MTX1, EC 2.1.1.163, 2.1.1.201
  a 2-demethylmenaquinol + S-adenosyl-L-methionine = a menaquinol + S-adenosyl-L-homocysteine + H(+) [RHEA:42640]
  a 2-methoxy-6-(all-trans-polyprenyl)benzene-1,4-diol + S-adenosyl-L-methionine = a 5-methoxy-2-methyl-3-(all-trans-polyprenyl)benzene-1,4-diol + S-adenosyl-L-homocysteine + H(+) [RHEA:28286]
  Function: Methyltransferase required for the conversion of demethylmenaquinol (DMKH2) to menaquinol (MKH2) and the conversion of 2-polyprenyl-6-methoxy-1,4-benzoquinol (DDMQH2) to 2-polyprenyl-3-methyl-6-methoxy-1,4-benzoquinol (DMQH2).
  Evidence for the pathway: by sequence model

Pathway: menaquinone biosynthesis (quinol/quinone metabolism) in Vibrio campbellii (strain ATCC BAA-1116).
